methyldihydrojasmonate
Homo sapiens, Comparative Toxicogenomics Database, MeSH C501952

Methyldihydrojasmonate binds to protein:
- VN1R1 (PMID 25797832)

Effects on cell and tissue processes:
- methyldihydrojasmonate results in increased positive regulation of transmission of nerve impulse, in Limbic System (PMID 25797832)
- methyldihydrojasmonate affects response to psychosocial stress, in Nasal Mucosa, Hypothalamus (PMID 34402719)
